Lysine degradation in an unnamed organism
Subsystem of hp26695 (BioModels MODEL2404260001), a genome-scale metabolic model of an unnamed organism. It holds 2 reactions and 2 genes.
The model assigns no subsystems; reactions are grouped by the KEGG pathway of their KEGG reaction, so a group may be only a fragment of its pathway.

1. Acetyl-CoA C-acetyltransferase, EC 2.3.1.9
   2 Acetyl-CoA <=> Acetoacetyl-CoA + CoA  (cytosol)
   Genes: HP0690
   KEGG R00238

2. Saccharopine dehydrogenase  NAD  L lysine forming, EC 1.5.1.7
   L Saccharopine + H2O + NAD+ <=> 2-Oxoglutarate + H+ + L-Lysine + NADH  (cytosol)
   Genes: HP1507
   KEGG R00715

Genes: HP0690, HP1507